Target: ADGRG2
Class: G protein-coupled receptor
Family: Adhesion Class GPCRs
Genes: human ADGRG2; mouse Adgrg2; rat Adgrg2

Ligands:
1. Nb23-bi (allosteric modulator, positive; pKd 6.3; human; PMID 40374856)